SCF(COI1) ubiquitin ligase complex, variant CUL1-RBX1A-ASK12
Organism: Arabidopsis thaliana
Complex Portal accession: CPX-1439
Also called: CRL1 complex; SCF-COI1 ubiquitin-ligase complex; Cullin-RING Ligase 1 complex; Cullin-RING ubiquitin Ligase 1 complex; Cullin-Really Interesting New Gene E3 Ligase 1; Cullin-RING E3 ubiquitin ligase 1
Assembly: Heterotetramer

SCF(COI1) is a member of the SCF (Skp1-Cullin-F-box) E3 ubiquitin ligase family, which catalyse the last step of ubiquitination cascade, promoting transfer of ubiquitin from an E2 enzyme to form a covalent bond with a substrate lysine. It perceives jasmonate signal and degrades Jasmonate ZIM Domain (JAZ) proteins, which repress the transcription factor MYC2 (Q39204) that binds to cis-acting elements of jasmonate response genes.

Properties: CUL1 is rigid and elongated and functions as a scaffold in the complex. ASK12 binds to the N-terminal Cullin repeat region 1 of CUL1 (CR1) and acts as an adapter recruiting the F-box protein COI1 which binds jasmonate and the substrate JAZ proteins. RBX1A binds to the C-terminal cullin-homology domain of CUL1 (CH) and recruits the E2 enzyme. N-terminal tri-helical F-box motif of COI1 binds to ASK12 via its C-terminal horseshoe-shaped solenoid domain formed by 18 tandem leucine-rich repeats (LRR). The top surface of the COI1 LRR domain has three long intra-repeat loops (loop-2, loop-12 and loop-14) that are involved in hormone and polypeptide substrate binding. The short Glu200-Val220 sequence of JAZ family protein TIFY10A (Q9LMA8) functions as the JAZ1 degron. Inositol pentakisphosphate functions as a cofactor of COI1 and potentiates jasmonate perception by the complex.

Gene Ontology: jasmonic acid mediated signaling pathway (GO:0009867); response to jasmonic acid (GO:0009753); SCF ubiquitin ligase complex (GO:0019005)

Components:
- jasmonates (CHEBI:24937), 1 copy
- zinc(2+) (CHEBI:29105), 3 copies
- COI1 (Coronatine-insensitive protein 1, UniProt O04197), 1 copy
- ASK12 (SKP1-like protein 12, UniProt O65674), 1 copy
- RBX1A (RING-box protein 1a, UniProt Q940X7), 1 copy
- CUL1 (Cullin-1, UniProt Q94AH6), 1 copy

EC: 2.3.2.27
Evidence: biological system reconstruction evidence based on inference from background scientific knowledge used in manual assertion (ECO:0005547)
References: PMID 20927106, PMID 21554755